galactoside 2-L-fucosyltransferase 1/2
KEGG ortholog K00718
Symbol: FUT1_2
EC: 2.4.1.69

Reactions catalysed
  GDP-L-fucose + Galactosylgloboside <=> GDP + Globo-H (R05968)
  GDP-L-fucose + Paragloboside <=> GDP + IV2Fuc-nLc4Cer (R06024)
  GDP-L-fucose + IV3Gala-nLc4-Cer <=> GDP + Type II B antigen (R06027)
  GDP-L-fucose + Gal-TypeIIA glycolipid <=> GDP + Type IIIH glycolipid (R06031)
  GDP-L-fucose + nLc6Cer <=> GDP + VI2Fuc-nLc6 (R06035)
  GDP-L-fucose + G00073 <=> GDP + G00074 (R06041)
  GDP-L-fucose + iso-nLc8Cer <=> GDP + Monofucosyllactoisooctaosylceramide (R06085)
  GDP-L-fucose + Monofucosyllactoisooctaosylceramide <=> GDP + G00079 (R06086)
  GDP-L-fucose + iso-nLc8Cer <=> GDP + Monofucosyllactoisooctaosylceramide (R06089)
  GDP-L-fucose + Monofucosyllactoisooctaosylceramide <=> GDP + G00079 (R06090)
  GDP-L-fucose + Lc4Cer <=> GDP + IV2Fuc-Lc4Cer (R06156)
  GDP-L-fucose + G00038 <=> GDP + Type IB glycolipid (R06170)

Pathways
  Glycosphingolipid biosynthesis - lacto and neolacto series (map00601)
  Glycosphingolipid biosynthesis - globo and isoglobo series (map00603)
  Metabolic pathways (map01100)

Functional classification
  KEGG Orthology (KO) > Brite Hierarchies > Protein families: metabolism > Glycosyltransferases
  KEGG Orthology (KO) > Brite Hierarchies > Protein families: genetic information processing > Membrane trafficking
  Enzymes > 2. Transferases > 2.4  Glycosyltransferases > 2.4.1  Hexosyltransferases > 2.4.1.69  type 1 galactoside alpha-(1,2)-fucosyltransferase
  Glycosyltransferases > Glycan extension > ABO blood group
  Membrane trafficking > Endocytosis > Others > Fucosyltransferase
  Glycosyltransferase reactions [br08203.html] > Fucosyltransferase reactions

Genes in model organisms
  Homo sapiens (human): FUT1, FUT2
  Mus musculus (house mouse): Fut1, Fut2, Fut2b
  Rattus norvegicus (rat): Sec1, Fut2, Fut1

Cross-references
  GO: 0008107
  CAZy: GT11

References
  Larsen RD et al. Molecular cloning, sequence, and expression of a human GDP-L-fucose:beta-D-galactoside 2-alpha-L-fucosyltransferase cDNA that can form the H blood group antigen. Proc Natl Acad Sci U S A 87:6674-8 (1990) PMID:2118655
  Kelly RJ et al. Sequence and expression of a candidate for the human Secretor blood group alpha(1,2)fucosyltransferase gene (FUT2). Homozygosity for an enzyme-inactivating nonsense mutation commonly correlates with the non-secretor phenotype. J Biol Chem 270:4640-9 (1995) PMID:7876235
